Triacylglycerol degradation in Rattus norvegicus (Rat)

Class: Glycerolipid metabolism

Member: Hormone-sensitive lipase, gene Lipe, UniProt P15304, EC 3.1.1.79, 3.1.1.23
  a diacylglycerol + H2O = a monoacylglycerol + a fatty acid + H(+) [RHEA:32731] PMID:6643478
  a triacylglycerol + H2O = a diacylglycerol + a fatty acid + H(+) [RHEA:12044] PMID:6643478, PMID:9162045
  a monoacylglycerol + H2O = glycerol + a fatty acid + H(+) [RHEA:15245] PMID:6643478, PMID:6374655
  Hydrolyzes glycerol monoesters of long-chain fatty acids.
  cholesteryl (9Z-octadecenoate) + H2O => cholesterol + (9Z)-octadecenoate + H(+) [RHEA:33875] PMID:10694408, PMID:9162045
  all-trans-retinyl hexadecanoate + H2O => all-trans-retinol + hexadecanoate + H(+) [RHEA:13933] PMID:9162045
  1,2-di-(9Z-octadecenoyl)-glycerol + H2O => 2-(9Z-octadecenoyl)-glycerol + (9Z)-octadecenoate + H(+) [RHEA:38659] PMID:6643478
  1-(9Z-octadecenoyl)-glycerol + H2O => glycerol + (9Z)-octadecenoate + H(+) [RHEA:38487] PMID:6643478
  1,2,3-tri-(9Z-octadecenoyl)-glycerol + H2O => 1,2-di-(9Z-octadecenoyl)-glycerol + (9Z)-octadecenoate + H(+) [RHEA:38379] PMID:6643478
  2,3-di-(9Z)-octadecenoyl-sn-glycerol + H2O => 2-(9Z-octadecenoyl)-glycerol + (9Z)-octadecenoate + H(+) [RHEA:38383]
  1,2,3-tri-(9Z-octadecenoyl)-glycerol + H2O => di-(9Z)-octadecenoylglycerol + (9Z)-octadecenoate + H(+) [RHEA:38575]
  1,2-di-(9Z-octadecenoyl)-glycerol + H2O => (9Z-octadecenoyl)-glycerol + (9Z)-octadecenoate + H(+) [RHEA:38455]
  2-(5Z,8Z,11Z,14Z-eicosatetraenoyl)-glycerol + H2O => glycerol + (5Z,8Z,11Z,14Z)-eicosatetraenoate + H(+) [RHEA:26132]
  2-(9Z-octadecenoyl)-glycerol + H2O => glycerol + (9Z)-octadecenoate + H(+) [RHEA:38491]
  1-O-hexadecyl-2-acetyl-sn-glycerol + H2O => 1-O-hexadecyl-sn-glycerol + acetate + H(+) [RHEA:38563]
  1,2-di-(9Z-octadecenoyl)-sn-glycerol + H2O => (9Z-octadecenoyl)-glycerol + (9Z)-octadecenoate + H(+) [RHEA:39935]
  1,3-di-(9Z-octadecenoyl)-glycerol + H2O => 1-(9Z-octadecenoyl)-glycerol + (9Z)-octadecenoate + H(+) [RHEA:39939]
  Regulation: Rapidly activated by cAMP-dependent phosphorylation under the influence of catecholamines (PubMed:6374655). Dephosphorylation and inactivation are controlled by insulin (PubMed:6374655). cAMP stimulates its retinyl ester hydrolase activity (PubMed:9162045).
  Location: Cell membrane. Membrane, caveola. Cytoplasm, cytosol. Lipid droplet
Member: Monoglyceride lipase, gene Mgll, UniProt Q8R431, EC 3.1.1.23
  Hydrolyzes glycerol monoesters of long-chain fatty acids. PMID:17649977
  a 1-acylglycerol + H2O => glycerol + a fatty acid + H(+) [RHEA:34019]
  a 2-acylglycerol + H2O => glycerol + a fatty acid + H(+) [RHEA:44688] PMID:17649977
  1-octanoylglycerol + H2O = octanoate + glycerol + H(+) [RHEA:44328]
  2-(5Z,8Z,11Z,14Z-eicosatetraenoyl)-glycerol + H2O => glycerol + (5Z,8Z,11Z,14Z)-eicosatetraenoate + H(+) [RHEA:26132] PMID:17649977
  1-decanoylglycerol + H2O = decanoate + glycerol + H(+) [RHEA:44320]
  1-dodecanoylglycerol + H2O = dodecanoate + glycerol + H(+) [RHEA:44316]
  1-tetradecanoylglycerol + H2O = tetradecanoate + glycerol + H(+) [RHEA:44312]
  2-hexadecanoylglycerol + H2O = glycerol + hexadecanoate + H(+) [RHEA:39963]
  1-(9Z-octadecenoyl)-glycerol + H2O = glycerol + (9Z)-octadecenoate + H(+) [RHEA:38487]
  2-(9Z-octadecenoyl)-glycerol + H2O = glycerol + (9Z)-octadecenoate + H(+) [RHEA:38491]
  2-(9Z,12Z-octadecadienoyl)-glycerol + H2O = (9Z,12Z)-octadecadienoate + glycerol + H(+) [RHEA:44732]
  1-(5Z,8Z,11Z,14Z-eicosatetraenoyl)-glycerol + H2O = glycerol + (5Z,8Z,11Z,14Z)-eicosatetraenoate + H(+) [RHEA:44728]
  1-(9Z,12Z-octadecadienoyl)-glycerol + H2O = (9Z,12Z)-octadecadienoate + glycerol + H(+) [RHEA:48428]
  1-hexadecanoylglycerol + H2O = glycerol + hexadecanoate + H(+) [RHEA:39959]
  1-octadecanoylglycerol + H2O = octadecanoate + glycerol + H(+) [RHEA:38363]
  prostaglandin E2 1-glyceryl ester + H2O = prostaglandin E2 + glycerol + H(+) [RHEA:48296]
  prostaglandin D2-1-glycerol ester + H2O = prostaglandin D2 + glycerol + H(+) [RHEA:45412]
  2-glyceryl-15-deoxy-Delta(12,14)-prostaglandin J2 + H2O = 15-deoxy-Delta(12,14)-prostaglandin J2 + glycerol + H(+) [RHEA:45416]
  prostaglandin F2alpha 1-glyceryl ester + H2O = prostaglandin F2alpha + glycerol + H(+) [RHEA:48300]
  Location: Cytoplasm, cytosol. Membrane; Peripheral membrane protein
  Function: Converts monoacylglycerides to free fatty acids and glycerol (PubMed:12136125). Hydrolyzes the endocannabinoid 2-arachidonoylglycerol, and thereby contributes to the regulation of endocannabinoid signaling, nociperception and perception of pain (PubMed:12136125, PubMed:17649977). Regulates the levels of fatty acids that serve as signaling molecules and promote cancer cell migration, invasion and tumor growth (By similarity).
  Evidence for the pathway: by similarity
Member: Pancreatic lipase-related protein 2, gene Pnliprp2, UniProt P54318, EC 3.1.1.26, 3.1.1.3
  a triacylglycerol + H2O => a diacylglycerol + a fatty acid + H(+) [RHEA:12044] PMID:8656075, PMID:9822688
  a 1,2-diacyl-3-O-(beta-D-galactosyl)-sn-glycerol + 2 H2O => 3-beta-D-galactosyl-sn-glycerol + 2 a fatty acid + 2 H(+) [RHEA:13189] PMID:9822688
  1,2,3-tri-(9Z-octadecenoyl)-glycerol + H2O => di-(9Z)-octadecenoylglycerol + (9Z)-octadecenoate + H(+) [RHEA:38575] PMID:8656075
  di-(9Z)-octadecenoylglycerol + H2O => (9Z-octadecenoyl)-glycerol + (9Z)-octadecenoate + H(+) [RHEA:47868]
  (9Z-octadecenoyl)-glycerol + H2O => glycerol + (9Z)-octadecenoate + H(+) [RHEA:39955]
  1-(9Z-octadecenoyl)-glycerol + H2O => glycerol + (9Z)-octadecenoate + H(+) [RHEA:38487]
  1,2,3-tripropanoylglycerol + H2O => dipropanoylglycerol + propanoate + H(+) [RHEA:48024]
  1,2,3-tributanoylglycerol + H2O => dibutanoylglycerol + butanoate + H(+) [RHEA:40475] PMID:8656075
  1,2,3-trioctanoylglycerol + H2O => dioctanoylglycerol + octanoate + H(+) [RHEA:47864] PMID:8656075
  1,2-didecanoylglycerol + H2O => decanoylglycerol + decanoate + H(+) [RHEA:48596] PMID:9822688
  long chain 1,2-diacyl-3-O-beta-D-galactosyl-sn-glycerol + H2O => long chain acyl-3-O-beta-D-galactosyl-sn-glycerol + a fatty acid + H(+) [RHEA:48700]
  1,2-dioctanoyl-3-O-beta-D-galactosyl-sn-glycerol + H2O => octanoyl-3-(beta-D-galactosyl)-sn-glycerol + octanoate + H(+) [RHEA:48696]
  1,2-didodecanoyl-3-beta-D-galactosyl-sn-glycerol + H2O => dodecanoyl-3-beta-D-galactosyl-sn-glycerol + dodecanoate + H(+) [RHEA:48540] PMID:9822688
  1-beta-D-galactosyl-2,3-didodecanoyl-sn-glycerol + H2O => 1-beta-D-galactosyl-dodecanoyl-sn-glycerol + dodecanoate + H(+) [RHEA:48536]
  a 1,2-diacyl-3-O-[alpha-D-galactosyl-(1->6)-beta-D-galactosyl]-sn-glycerol + H2O => acyl-3-O-[alpha-D-galactosyl-(1->6)-beta-D-galactosyl]-sn-glycerol + a fatty acid + H(+) [RHEA:48372]
  long chain 1,2-diacyl-3-O-[alpha-D-galactosyl-(1->6)-beta-D-galactosyl]-sn-glycerol + H2O => long chain acyl-3-O-[alpha-D-galactosyl-(1->6)-beta-D-galactosyl]-sn-glycerol + a fatty acid + H(+) [RHEA:48708]
  1,2-dioctanoyl-3-O-[alpha-D-galactosyl-(1->6)-beta-D-galactosyl]-sn-glycerol + H2O => octanoyl-3-O-[alpha-D-galactosyl-(1->6)-beta-D-galactosyl]-sn-glycerol + octanoate + H(+) [RHEA:48692]
  1,2-didodecanoyl-3-O-[alpha-D-galactosyl-(1->6)-beta-D-galactosyl]-sn-glycerol + H2O => dodecanoyl-3-O-[alpha-D-galactosyl-(1->6)-beta-D-galactosyl]-sn-glycerol + dodecanoate + H(+) [RHEA:48516]
  a 1,2-diacyl-sn-glycero-3-phosphocholine + H2O => a monoacyl-sn-glycero-3-phosphocholine + a fatty acid + H(+) [RHEA:44664] PMID:8656075
  Regulation: CLPS stimulates triacylglycerol lipase activity. Triacylglycerol lipase activity is not inhibited by increasing bile salt concentration.
  Location: Secreted. Zymogen granule membrane; Peripheral membrane protein. Cell projection, neuron projection
  Evidence for the pathway: by similarity
Member: Patatin-like phospholipase domain-containing protein 2, gene Pnpla2, UniProt P0C548, EC 3.1.1.3, 3.1.1.4
  a triacylglycerol + H2O => a diacylglycerol + a fatty acid + H(+) [RHEA:12044]
  a triacylglycerol + H2O => a 1,2-diacylglycerol + a fatty acid + H(+) [RHEA:35667]
  a triacylglycerol + H2O => a 1,3-diacylglycerol + a fatty acid + H(+) [RHEA:38495]
  a triacyl-sn-glycerol + H2O => a 1,3-diacyl-sn-glycerol + a fatty acid + H(+) [RHEA:43732]
  a triacyl-sn-glycerol + H2O => a 2,3-diacyl-sn-glycerol + a fatty acid + H(+) [RHEA:38499]
  a 1-acylglycerol + a 1,3-diacylglycerol => a triacylglycerol + glycerol [RHEA:44440]
  a 1-acylglycerol + a 1,2-diacylglycerol => a triacylglycerol + glycerol [RHEA:44436]
  2 a 1-acylglycerol => a 1,2-diacylglycerol + glycerol [RHEA:44432]
  a triacylglycerol + all-trans-retinol => an all-trans-retinyl ester + a diacylglycerol [RHEA:44676]
  1,2,3-tri-(9Z-octadecenoyl)-glycerol + H2O => 1,2-di-(9Z-octadecenoyl)-glycerol + (9Z)-octadecenoate + H(+) [RHEA:38379]
  1,2,3-tri-(9Z-octadecenoyl)-glycerol + H2O => 1,3-di-(9Z-octadecenoyl)-glycerol + (9Z)-octadecenoate + H(+) [RHEA:38387]
  1-(9Z-octadecenoyl)-glycerol + 1,3-di-(9Z-octadecenoyl)-glycerol => 1,2,3-tri-(9Z-octadecenoyl)-glycerol + glycerol [RHEA:38331]
  1-(9Z-octadecenoyl)-glycerol + 1,2-di-(9Z-octadecenoyl)-glycerol => 1,2,3-tri-(9Z-octadecenoyl)-glycerol + glycerol [RHEA:38327]
  2 1-(9Z-octadecenoyl)-glycerol => 1,2-di-(9Z-octadecenoyl)-glycerol + glycerol [RHEA:38323]
  1,2,3-tri-(9Z-octadecenoyl)-glycerol + all-trans-retinol => all-trans-retinyl 9Z-octadecenoate + di-(9Z)-octadecenoylglycerol [RHEA:39987]
  1,2,3-tri-(9Z)-hexadecenoylglycerol + H2O => 1,3-di-(9Z)-hexadecenoylglycerol + (9Z)-hexadecenoate + H(+) [RHEA:38395]
  1,2,3-tri-(9Z,12Z)-octadecadienoylglycerol + H2O => 1,3-di-(9Z,12Z)-octadecadienoylglycerol + (9Z,12Z)-octadecadienoate + H(+) [RHEA:38403]
  1,2,3-tri-(9Z,12Z,15Z)-octadecatrienoylglycerol + H2O => 1,3-di-(9Z,12Z,15Z)-octadecatrienoylglycerol + (9Z,12Z,15Z)-octadecatrienoate + H(+) [RHEA:38411]
  1,3-di-(9Z)-octadecenoyl-2-hexadecanoylglycerol + H2O => 1,3-di-(9Z-octadecenoyl)-glycerol + hexadecanoate + H(+) [RHEA:38419]
  1,2-di-(9Z)-octadecenoyl-3-hexadecanoyl-sn-glycerol + H2O => 1-(9Z)-octadecenoyl-3-hexadecanoyl-sn-glycerol + (9Z)-octadecenoate + H(+) [RHEA:38423]
  1-hexadecanoyl-2,3-di-(9Z)-octadecenoyl-sn-glycerol + H2O => 1-hexadecanoyl-3-(9Z)-octadecenoyl-sn-glycerol + (9Z)-octadecenoate + H(+) [RHEA:38647]
  1,2,3-tri-(9Z-octadecenoyl)-glycerol + H2O => 2,3-di-(9Z)-octadecenoyl-sn-glycerol + (9Z)-octadecenoate + H(+) [RHEA:38391]
  1,2,3-tri-(9Z)-hexadecenoylglycerol + H2O => 2,3-di-(9Z)-hexadecenoyl-sn-glycerol + (9Z)-hexadecenoate + H(+) [RHEA:38399]
  1,2,3-tri-(9Z,12Z)-octadecadienoylglycerol + H2O => 2,3-di-(9Z,12Z)-octadecadienoyl-sn-glycerol + (9Z,12Z)-octadecadienoate + H(+) [RHEA:38407]
  1,2,3-tri-(9Z,12Z,15Z)-octadecatrienoylglycerol + H2O => 2,3-di-(9Z,12Z,15Z)-octadecatrienoyl-sn-glycerol + (9Z,12Z,15Z)-octadecatrienoate + H(+) [RHEA:38415]
  1,3-di-(9Z)-octadecenoyl-2-hexadecanoylglycerol + H2O => 2-hexadecanoyl-3-(9Z)-octadecenoyl-sn-glycerol + (9Z)-octadecenoate + H(+) [RHEA:38431]
  1-hexadecanoyl-2,3-di-(9Z)-octadecenoyl-sn-glycerol + H2O => 2,3-di-(9Z)-octadecenoyl-sn-glycerol + hexadecanoate + H(+) [RHEA:38427]
  1,2-di-(9Z)-octadecenoyl-3-hexadecanoyl-sn-glycerol + H2O => 2-(9Z-octadecenoyl)-3-hexadecanoyl-sn-glycerol + (9Z)-octadecenoate + H(+) [RHEA:38643]
  a 1,2-diacyl-sn-glycero-3-phosphocholine + H2O => a 1-acyl-sn-glycero-3-phosphocholine + a fatty acid + H(+) [RHEA:15801]
  1,2,3-tri-(9Z-octadecenoyl)-glycerol + 9-hydroxy-octadecanoate = 9-(9Z-octadecenoyloxy)-octadecanoate + 2,3-di-(9Z)-octadecenoyl-sn-glycerol [RHEA:75011]
  1-hexadecanoyl-2,3-di-(9Z)-octadecenoyl-sn-glycerol + 9-hydroxy-octadecanoate = 9-hexadecanoyloxy-octadecanoate + 2,3-di-(9Z)-octadecenoyl-sn-glycerol [RHEA:75015]
  1,2,3-tri-(10Z)-heptadecenoylglycerol + 9-hydroxy-octadecanoate = 2,3-di-(10Z-heptadecenoyl)-sn-glycerol + 9-(10Z-heptadecenoyloxy)-octadecanoate [RHEA:75019]
  1,2,3-tri-(9Z,12Z)-octadecadienoylglycerol + 9-hydroxy-octadecanoate = 2,3-di-(9Z,12Z)-octadecadienoyl-sn-glycerol + 9-(9Z,12Z-octadecadienoyloxy)-octadecanoate [RHEA:75023]
  1,2,3-tri-(9Z)-hexadecenoylglycerol + 9-hydroxy-octadecanoate = 2,3-di-(9Z)-hexadecenoyl-sn-glycerol + 9-(9Z-hexadecenoyloxy)-octadecanoate [RHEA:75027]
  9-hydroxy-octadecanoate + 1,2-di-(9Z-octadecenoyl)-sn-glycerol = 9-(9Z-octadecenoyloxy)-octadecanoate + 2-(9Z-octadecenoyl)-glycerol [RHEA:75031]
  1-hexadecanoyl-2,3-di-(9Z)-octadecenoyl-sn-glycerol + 9-hydroxy-octadecanoate = 1-hexadecanoyl-3-(9Z)-octadecenoyl-sn-glycerol + 9-(9Z-octadecenoyloxy)-octadecanoate [RHEA:75035]
  Location: Lipid droplet. Cell membrane; Multi-pass membrane protein. Cytoplasm
  Function: Catalyzes the initial step in triglyceride hydrolysis in adipocyte and non-adipocyte lipid droplets (By similarity). Exhibits a strong preference for the hydrolysis of long-chain fatty acid esters at the sn-2 position of the glycerol backbone and acts coordinately with LIPE/HLS and DGAT2 within the lipolytic cascade (By similarity). Also possesses acylglycerol transacylase and phospholipase A2 activities (By similarity). Transfers fatty acid from triglyceride to retinol, hydrolyzes retinylesters, and generates 1,3-diacylglycerol from triglycerides (By similarity). Regulates adiposome size and may be involved in the degradation of adiposomes (By similarity). Catalyzes the formation of an ester bond between hydroxy fatty acids and fatty acids derived from triglycerides or diglycerides to generate fatty acid esters of hydroxy fatty acids (FAHFAs) in adipocytes (By similarity). Acts antagonistically with LDAH in regulation of cellular lipid stores (By similarity). Inhibits LDAH-stimulated lipid droplet fusion (By similarity). May play an important role in energy homeostasis (By similarity). May play a role in the response of the organism to starvation, enhancing hydrolysis of triglycerides and providing free fatty acids to other tissues to be oxidized in situations of energy depletion (By similarity).
